Isopentenyl diphosphate biosynthesis via DXP pathway in Bacillus subtilis (strain 168)

Class: Isoprenoid biosynthesis

Sub-pathway: isopentenyl diphosphate from 1-deoxy-D-xylulose 5-phosphate
Step 1 of 6: 1-deoxy-D-xylulose 5-phosphate reductoisomerase, gene dxr (BSU16550), UniProt O31753, EC 1.1.1.267
  1-deoxy-D-xylulose 5-phosphate + NADPH + H(+) => 2-C-methyl-D-erythritol 4-phosphate + NADP(+) [RHEA:13717]
  Cofactors: Mg(2+), Mn(2+)
  Evidence for the pathway: by sequence model
Step 2 of 6: 2-C-methyl-D-erythritol 4-phosphate cytidylyltransferase, gene ispD (BSU00900), UniProt Q06755, EC 2.7.7.60
  2-C-methyl-D-erythritol 4-phosphate + CTP + H(+) = 4-CDP-2-C-methyl-D-erythritol + diphosphate [RHEA:13429]
  Function: Catalyzes the formation of 4-diphosphocytidyl-2-C-methyl-D-erythritol from CTP and 2-C-methyl-D-erythritol 4-phosphate (MEP).
Step 3 of 6: 4-diphosphocytidyl-2-C-methyl-D-erythritol kinase, gene ispE (BSU00460), UniProt P37550, EC 2.7.1.148
  4-CDP-2-C-methyl-D-erythritol + ATP = 4-CDP-2-C-methyl-D-erythritol 2-phosphate + ADP + H(+) [RHEA:18437]
  Function: Catalyzes the phosphorylation of the position 2 hydroxy group of 4-diphosphocytidyl-2C-methyl-D-erythritol.
Step 4 of 6: 2-C-methyl-D-erythritol 2,4-cyclodiphosphate synthase, gene ispF (BSU00910), UniProt Q06756, EC 4.6.1.12
  4-CDP-2-C-methyl-D-erythritol 2-phosphate = 2-C-methyl-D-erythritol 2,4-cyclic diphosphate + CMP [RHEA:23864]
  Cofactors: a divalent metal cation
  Evidence for the pathway: by sequence model
Step 5 of 6: 4-hydroxy-3-methylbut-2-en-1-yl diphosphate synthase (flavodoxin), gene ispG (BSU25070), UniProt P54482, EC 1.17.7.3
  (2E)-4-hydroxy-3-methylbut-2-enyl diphosphate + oxidized [flavodoxin] + H2O + 2 H(+) = 2-C-methyl-D-erythritol 2,4-cyclic diphosphate + reduced [flavodoxin] [RHEA:43604]
  Cofactors: [4Fe-4S] cluster
  Evidence for the pathway: by sequence model
Step 6 of 6: 4-hydroxy-3-methylbut-2-enyl diphosphate reductase, gene ispH (BSU25160), UniProt P54473, EC 1.17.7.4
  isopentenyl diphosphate + 2 oxidized [2Fe-2S]-[ferredoxin] + H2O = (2E)-4-hydroxy-3-methylbut-2-enyl diphosphate + 2 reduced [2Fe-2S]-[ferredoxin] + 2 H(+) [RHEA:24488]
  dimethylallyl diphosphate + 2 oxidized [2Fe-2S]-[ferredoxin] + H2O = (2E)-4-hydroxy-3-methylbut-2-enyl diphosphate + 2 reduced [2Fe-2S]-[ferredoxin] + 2 H(+) [RHEA:24825]
  Cofactors: [4Fe-4S] cluster
  Function: Catalyzes the conversion of 1-hydroxy-2-methyl-2-(E)-butenyl 4-diphosphate (HMBPP) into a mixture of isopentenyl diphosphate (IPP) and dimethylallyl diphosphate (DMAPP). Acts in the terminal step of the DOXP/MEP pathway for isoprenoid precursor biosynthesis.
  Evidence for the pathway: by sequence model
